# hsa-miR-9500

Organism: Homo sapiens
Source: miRTarBase
Content: experimentally tested microRNA to target interactions; genes are those of the organism named

Weak evidence from HITS-CLIP, PMID 19536157 (7):
COL5A3 CYSLTR2 HAP1 INSIG1 NUP85 SOWAHA STK35

Weak evidence from HITS-CLIP, PMID 23313552 (6):
ARHGEF18 SCAMP3 NR4A3 ANGEL1 GSN CAMKK2

Weak evidence from HITS-CLIP, PMID 23824327 (10):
- CNOT2 (CCR4-NOT transcription complex subunit 2)
- TNFSF8 (TNF superfamily member 8)
- ATIC (5-aminoimidazole-4-carboxamide ribonucleotide formyltransferase/IMP cyclohydrolase)
- CYP51A1 (cytochrome P450 family 51 subfamily A member 1)
- HSPA12B (heat shock protein family A (Hsp70) member 12B)
- CD40LG (CD40 ligand)
- TRIM66 (tripartite motif containing 66)
- LTBR (lymphotoxin beta receptor)
- BMPR1A (bone morphogenetic protein receptor type 1A)
- TM9SF4 (transmembrane 9 superfamily member 4)

Weak evidence from HITS-CLIP, PMID 27418678 (5):
- ACTC1 (actin alpha cardiac muscle 1)
- LANCL3 (LanC like family member 3)
- PPM1N (protein phosphatase, Mg2+/Mn2+ dependent 1N (putative))
- RPS6KA5 (ribosomal protein S6 kinase A5)
- ZNF500 (zinc finger protein 500)

Weak evidence from PAR-CLIP, PMID 20371350 (10):
CHORDC1, GOSR1, HRH2, MED26, PRRT2, SLPI, ATOX1, ASB6, ACTR2, BCL7A

Weak evidence from PAR-CLIP, PMID 21572407 (7):
C19orf12, DCAF7, MYH2, PPP1CB, PPP2CA, SKI, UBXN2B

Weak evidence from PAR-CLIP, PMID 22012620 (8):
- CLDN11 (claudin 11)
- EIF4E3 (eukaryotic translation initiation factor 4E family member 3)
- LDHD (lactate dehydrogenase D)
- NPEPPS (aminopeptidase puromycin sensitive)
- QSER1 (glutamine and serine rich 1)
- SOD2 (superoxide dismutase 2)
- THUMPD3 (THUMP domain 3 tRNA guanosine methyltransferase)
- UNC119B (unc-119 lipid binding chaperone B)

Weak evidence from PAR-CLIP, PMID 22100165 (4):
ABI2, HDIP1, NKX6-1, NPTX2

Weak evidence from PAR-CLIP, PMID 23446348 (4):
- INCENP (inner centromere protein)
- CPM (carboxypeptidase M)
- SLC25A36 (solute carrier family 25 member 36)
- GTF2IRD2 (GTF2I repeat domain containing 2)

Weak evidence from PAR-CLIP, PMID 23592263 (88):
- CHSY1 (chondroitin sulfate synthase 1)
- TIMCC (TIM double twin CX3C motif chaperone)
- USP36 (ubiquitin specific peptidase 36)
- C5orf24 (chromosome 5 open reading frame 24)
- LRP10 (LDL receptor related protein 10)
- ZNF460 (zinc finger protein 460)
- DNLZ (DNL-type zinc finger)
- GABARAPL1 (GABA type A receptor associated protein like 1)
- UCHL5 (ubiquitin C-terminal hydrolase L5)
- UBALD1 (UBA like domain containing 1)
- REG4 (regenerating family member 4)
- RTL8A (retrotransposon Gag like 8A)
- PPP1R11 (protein phosphatase 1 regulatory inhibitor subunit 11)
- SHISA6 (shisa family member 6)
- TTF2 (transcription termination factor 2)
- WNT7B (Wnt family member 7B)
- GRB2 (growth factor receptor bound protein 2)
- SMARCD1 (SWI/SNF related BAF chromatin remodeling complex subunit D1)
- AMD1 (adenosylmethionine decarboxylase 1)
- GABPB1 (GA binding protein transcription factor subunit beta 1)
- PACSIN1 (protein kinase C and casein kinase substrate in neurons 1)
- GLG1 (golgi glycoprotein 1)
- ARRB2 (arrestin beta 2)
- BCL9L (BCL9 like)
- ALKBH5 (alkB homolog 5, RNA demethylase)
- PABPC1L2B (poly(A) binding protein cytoplasmic 1 like 2B)
- C3orf80 (chromosome 3 open reading frame 80)
- LDB1 (LIM domain binding 1)
- IGFBP4 (insulin like growth factor binding protein 4)
- CYP4A11 (cytochrome P450 family 4 subfamily A member 11)
- ERGIC2 (ERGIC and golgi 2)
- NUFIP2 (nuclear FMR1 interacting protein 2)
- VPS39 (VPS39 subunit of HOPS complex)
- TNFAIP1 (TNF alpha induced protein 1)
- PTGES (prostaglandin E synthase)
- ZNF8 (zinc finger protein 8)
- GLRA3 (glycine receptor alpha 3)
- NACC2 (NACC family member 2)
- UHMK1 (U2AF homology motif kinase 1)
- TUBB2A (tubulin beta 2A class IIa)
- KLF13 (KLF transcription factor 13)
- CRCP (CGRP receptor component)
- CYP4A22 (cytochrome P450 family 4 subfamily A member 22)
- NCR3LG1 (natural killer cell cytotoxicity receptor 3 ligand 1)
- MSN (moesin)
- RNLS (renalase, FAD dependent amine oxidase)
- TPM3 (tropomyosin 3)
- YRDC (yrdC N6-threonylcarbamoyltransferase domain containing)
- TEAD1 (TEA domain transcription factor 1)
- CCND1 (cyclin D1)
- SLC7A5 (solute carrier family 7 member 5)
- NXPH3 (neurexophilin 3)
- TTLL9 (tubulin tyrosine ligase like 9)
- UBN2 (ubinuclein 2)
- GFER (growth factor, augmenter of liver regeneration)
- OGT (O-linked N-acetylglucosamine (GlcNAc) transferase)
- F2RL3 (F2R like thrombin or trypsin receptor 3)
- RNF121 (ring finger protein 121)
- TMEM254 (transmembrane protein 254)
- GIGYF1 (GRB10 interacting GYF protein 1)
- PSMF1 (proteasome inhibitor subunit 1)
- BTG2 (BTG anti-proliferation factor 2)
- TSEN54 (tRNA splicing endonuclease subunit 54)
- PABPC1L2A (poly(A) binding protein cytoplasmic 1 like 2A)
- GPR20 (G protein-coupled receptor 20)
- HLA-B (major histocompatibility complex, class I, B)
- ATP6V1F (ATPase H+ transporting V1 subunit F)
- KCTD15 (potassium channel tetramerization domain containing 15)
- RAPGEF1 (Rap guanine nucleotide exchange factor 1)
- GRK2 (G protein-coupled receptor kinase 2)
- NUDT3 (nudix hydrolase 3)
- ARSK (arylsulfatase family member K)
- ARHGAP39 (Rho GTPase activating protein 39)
- CNNM4 (cyclin and CBS domain divalent metal cation transport mediator 4)
- ZNF436 (zinc finger protein 436)
- EPHB2 (EPH receptor B2)
- TGIF1 (TGFB induced factor homeobox 1)
- KHSRP (KH-type splicing regulatory protein)
- G3BP1 (G3BP stress granule assembly factor 1)
- URM1 (ubiquitin related modifier 1)
- GLO1 (glyoxalase I)
- AKAP11 (A-kinase anchoring protein 11)
- BICRAL (BICRA like chromatin remodeling complex associated protein)
- SDF4 (stromal cell derived factor 4)
- EIF5AL1 (eukaryotic translation initiation factor 5A like 1)
- RAB5B (RAB5B, member RAS oncogene family)
- SAMD10 (sterile alpha motif domain containing 10)
- PRICKLE4 (prickle planar cell polarity protein 4)

Weak evidence from PAR-CLIP, PMID 24398324 (1):
MYH14

Weak evidence from PAR-CLIP, PMID 26701625 (48):
- ADGRF2P (adhesion G protein-coupled receptor F2, pseudogene)
- ADGRL1 (adhesion G protein-coupled receptor L1)
- ANKRD52 (ankyrin repeat domain 52)
- ARHGDIA (Rho GDP dissociation inhibitor alpha)
- CALM3 (calmodulin 3)
- CAPN1 (calpain 1)
- CAPZB (capping actin protein of muscle Z-line subunit beta)
- CASTOR2 (cytosolic arginine sensor for mTORC1 subunit 2)
- CERS2 (ceramide synthase 2)
- CHP1 (calcineurin like EF-hand protein 1)
- CNOT12 (CCR4-NOT transcription complex subunit 12)
- CSK (C-terminal Src kinase)
- ELFN2 (extracellular leucine rich repeat and fibronectin type III domain containing 2)
- EREG (epiregulin)
- FEM1A (fem-1 homolog A)
- GNA12 (G protein subunit alpha 12)
- INTS3 (integrator complex subunit 3)
- KCNK5 (potassium two pore domain channel subfamily K member 5)
- KMT2A (lysine methyltransferase 2A)
- KRT80 (keratin 80)
- MARCKSL1 (MARCKS like 1)
- MEF2D (myocyte enhancer factor 2D)
- MLEC (malectin)
- MLF2 (myeloid leukemia factor 2)
- MPLKIP (M-phase specific PLK1 interacting protein)
- MSX1 (msh homeobox 1)
- NFIX (nuclear factor I X)
- NGFR (nerve growth factor receptor)
- NKD1 (NKD inhibitor of Wnt signaling pathway 1)
- NLE1 (notchless homolog 1)
- NPTXR (neuronal pentraxin receptor)
- PEX26 (peroxisomal biogenesis factor 26)
- PGAM5 (PGAM family member 5, mitochondrial serine/threonine protein phosphatase)
- PNPLA2 (patatin like domain 2, triacylglycerol lipase)
- PPP1R13L (protein phosphatase 1 regulatory subunit 13 like)
- PRAG1 (PEAK1 related, kinase-activating pseudokinase 1)
- RAB3A (RAB3A, member RAS oncogene family)
- SACK1H (scaffolding CK1 anchoring protein H)
- SCGB2A2 (secretoglobin family 2A member 2)
- SOWAHC (sosondowah ankyrin repeat domain family member C)
- SSU72 (SSU72 homolog, RNA polymerase II CTD phosphatase)
- TPD52L2 (TPD52 like 2)
- USP12 (ubiquitin specific peptidase 12)
- WBP2 (WW domain binding protein 2)
- WDR82 (WD repeat domain 82)
- ZFP36 (ZFP36 zinc finger CCCH-type)
- ZNF516 (zinc finger protein 516)
- ZNF623 (zinc finger protein 623)

Weak evidence from PAR-CLIP, PMID 27292025 (5):
RPL23A, ISY1, WASF2, MEAF6, USP2
